# arnF, undecaprenyl phosphate-alpha-L-ara4N exporter; flippase ArnEF subunit (Escherichia coli K-12)

Lipid-related gene in the LIPID MAPS Proteome Database (LMP007678). Gene ID 945344. UniProt P76474.

Synonyms: ECK2252; JW5373; pbgE3; pmrM; yfbJ
Summary: Involved in the modification of lipid A phosphates with aminoarabinose that is required for polymyxin B and cationic antimicrobial peptide resistance. [More information is available at EcoGene: EG14094]. ArnF is an integral membrane component of the ArnE/ArnF undecaprenyl-phosphate--L-Ara4N flippase. [More information is available at EcoCyc: G7171].
Disruption Phenotype: Cells lacking this gene are polymyxin sensitive. Lipid A is no longer modified with L-Ara4N even though the level of the lipid-linked donor of the L-Ara4N moiety, alpha- L-Ara4N-phosphoundecaprenol, is not reduced. However, the alpha-L- Ara4N-phosphoundecaprenol is less concentrated on the periplasmic surface of the inner membrane when compared to wild type. {ECO:0000269 PubMed:17928292}.
Function: Translocates 4-amino-4-deoxy-L-arabinose- phosphoundecaprenol (alpha-L-Ara4N-phosphoundecaprenol) from the cytoplasmic to the periplasmic side of the inner membrane. {ECO:0000269 PubMed:17928292}.
Induction: Induced by BasR. {ECO:0000269 PubMed:15569938}.
Pathway: Bacterial outer membrane biogenesis; lipopolysaccharide biosynthesis.
Similarity: Belongs to the ArnF family. {ECO:0000305}.
Subcellular Location: Cell inner membrane; Multi-pass membrane protein.
Subunit: Heterodimer of ArnE and ArnF. {ECO:0000305 PubMed:17928292}.
GO function: substrate-specific transmembrane transporter activity (IMP)
GO process: lipid A biosynthetic process (IEA); lipopolysaccharide biosynthetic process (IEA); response to iron(III) ion (IGI); transport (IMP)
GO component: integral component of plasma membrane (IEA)
Domains: Flippase_ArnF